RARB+CRABP2
Organism: Homo sapiens

Ligands in cell-cell communication lists:
RA (made or released through ALDH1A1+ALDH1A1): listed by CellChatDB v2; RA signalling; non-protein signaling
RA (made or released through ALDH1A2): listed by CellChatDB v2; RA signalling; non-protein signaling
RA (made or released through ALDH1A3): listed by CellChatDB v2; RA signalling; non-protein signaling
atRetinoicAcid (made or released through ALDH1A1): listed by CellPhoneDB v5; Signaling by Retinoic Acid; ligand-receptor
atRetinoicAcid (made or released through ALDH1A2): listed by CellPhoneDB v5; Signaling by Retinoic Acid; ligand-receptor
atRetinoicAcid (made or released through ALDH1A3): listed by CellPhoneDB v5; Signaling by Retinoic Acid; ligand-receptor